3-(4-((2',6'-dimethylbiphenyl-3-yl)methoxy)-2-fluorophenyl)propanoic acid
organism not stated, Comparative Toxicogenomics Database, MeSH C558524

Interactions in context:
- 3-(4-((2',6'-dimethylbiphenyl-3-yl)methoxy)-2-fluorophenyl)propanoic acid binds to and results in increased activity of FFAR1 protein (PMID 21319751)
